MNXR94749: 2-Acyl-sn-glycero-3-phosphatidate (n-C18:1) transporter via facilitated diffusion (periplasm)

Reaction: 2-octadec-11-enoyl-sn-glycerol 3-phosphate [side 1] = 2-octadec-11-enoyl-sn-glycerol 3-phosphate [side 2]
Mass and charge balanced. Transport between compartments.

The same reaction in each source database:
- BiGG 2AGPA181tipp (2-Acyl-sn-glycero-3-phosphatidate (n-C18:1) transporter via facilitated diffusion (periplasm)): 2-octadec-11-enoyl-sn-glycerol 3-phosphate [cytosol] = 2-octadec-11-enoyl-sn-glycerol 3-phosphate [periplasm]
- ModelSEED rxn07938 (2-Acyl-sn-glycero-3-phosphatidate (n-C18:1) transporter via facilitated diffusion (periplasm); 2-Acyl-sn-glycero-3-phosphatidate (n-C18:1) transporter via facilitated diffusion; 2AGPA181tipp): 2-octadec-11-enoyl-sn-glycerol 3-phosphate [outside] = 2-octadec-11-enoyl-sn-glycerol 3-phosphate [inside]
